Nadolol
Mustela, Comparative Toxicogenomics Database, MeSH D009248

Interactions in context:
- Nadolol inhibits the reaction [cyanopindolol binds to ADRB1 protein] (PMID 11815381)
